Chorismate biosynthesis in Parvibaculum lavamentivorans (strain DS-1 / DSM 13023 / NCIMB 13966)

Class: Metabolic intermediate biosynthesis

Sub-pathway: chorismate from D-erythrose 4-phosphate and phosphoenolpyruvate
Step 4 of 7: Shikimate dehydrogenase (NADP(+)), gene aroE (Plav_1254), UniProt A7HSJ1, EC 1.1.1.25
  shikimate + NADP(+) = 3-dehydroshikimate + NADPH + H(+) [RHEA:17737]
  Evidence for the pathway: by sequence model
Step 6 of 7: 3-phosphoshikimate 1-carboxyvinyltransferase, gene aroA (Plav_0151), UniProt A7HPE1, EC 2.5.1.19
  3-phosphoshikimate + phosphoenolpyruvate => 5-O-(1-carboxyvinyl)-3-phosphoshikimate + phosphate [RHEA:21256]
  Location: Cytoplasm
  Evidence for the pathway: by sequence model
Step 7 of 7: Chorismate synthase, gene aroC (Plav_0785), UniProt A7HR75, EC 4.2.3.5
  5-O-(1-carboxyvinyl)-3-phosphoshikimate = chorismate + phosphate [RHEA:21020]
  Cofactors: FMNH2
  Function: Catalyzes the anti-1,4-elimination of the C-3 phosphate and the C-6 proR hydrogen from 5-enolpyruvylshikimate-3-phosphate (EPSP) to yield chorismate, which is the branch point compound that serves as the starting substrate for the three terminal pathways of aromatic amino acid biosynthesis. This reaction introduces a second double bond into the aromatic ring system.
  Evidence for the pathway: by sequence model
